Pathway: phosphatidylglycerol biosynthesis
Organism: Mus musculus (Mouse)

Class: Phospholipid metabolism

Sub-pathway: phosphatidylglycerol from CDP-diacylglycerol
Step 1 of 2: CDP-diacylglycerol--glycerol-3-phosphate 3-phosphatidyltransferase, mitochondrial, gene Pgs1, UniProt Q8BHF7, EC 2.7.8.5
  a CDP-1,2-diacyl-sn-glycerol + sn-glycerol 3-phosphate = a 1,2-diacyl-sn-glycero-3-phospho-(1'-sn-glycero-3'-phosphate) + CMP + H(+) [RHEA:12593]
  Regulation: Activated by calcium and magnesium and inhibited by other bivalent cations.
  Location: Mitochondrion
Step 2 of 2: Phosphatidylglycerophosphatase and protein-tyrosine phosphatase 1, gene Ptpmt1, UniProt Q66GT5, EC 3.1.3.27, 3.1.3.16, 3.1.3.48
  a 1,2-diacyl-sn-glycero-3-phospho-(1'-sn-glycero-3'-phosphate) + H2O => a 1,2-diacyl-sn-glycero-3-phospho-(1'-sn-glycerol) + phosphate [RHEA:33751] PMID:21641550, PMID:21730175
  O-phospho-L-tyrosyl-[protein] + H2O => L-tyrosyl-[protein] + phosphate [RHEA:10684]
  O-phospho-L-seryl-[protein] + H2O => L-seryl-[protein] + phosphate [RHEA:20629]
  O-phospho-L-threonyl-[protein] + H2O => L-threonyl-[protein] + phosphate [RHEA:47004]
  1,2-di-(9Z-octadecenoyl)-sn-glycero-3-phospho-(1'-sn-glycerol-3'-phosphate) + H2O => 1,2-di-(9Z-octadecenoyl)-sn-glycero-3-phospho-(1'-sn-glycerol) + phosphate [RHEA:42304] PMID:21730175
  1,2-dioctanoyl-sn-glycero-3-phospho-(1D-myo-inositol-5-phosphate) + H2O => 1,2-dioctanoyl-sn-glycero-3-phospho-(1D-myo-inositol) + phosphate [RHEA:42308] PMID:15247229
  a 1-acyl-2-hexanoyl-sn-glycero-3-phospho-(1D-myo-inositol-5-phosphate) + H2O => a 1-acyl-2-hexanoyl-sn-glycero-3-phospho-(1D-myo-inositol) + phosphate [RHEA:42320] PMID:15247229
  1,2-dibutyryl-sn-glycero-3-phospho-(1D-myo-inositol-5-phosphate) + H2O => 1,2-dibutyryl-sn-glycero-3-phospho-(1D-myo-inositol) + phosphate [RHEA:42584] PMID:15247229
  Location: Mitochondrion inner membrane; Peripheral membrane protein; Matrix side
  Evidence for the pathway: experimental (PMID:21641550)
